Cinchonain 1a
KEGG compound C10217

Properties:
  Formula: C24H20O9
  Exact mass: 452.1107
  Mol weight: 452.41

Classification:
  Lipids > PK  Polyketides > PK12 Flavonoids > PK1202 Flavans, Flavanols and Leucoanthocyanidins

Cross-references:
  CAS: 85081-24-9
  PubChem: 12403
  LIPIDMAPS: LMPK12020084
  KNApSAcK: C00002913 C00008964
  NIKKAJI: J1.296.856F
